D-glycero-D-manno-heptose 7-phosphate biosynthesis in Shewanella baltica (strain OS155 / ATCC BAA-1091)

Class: Carbohydrate biosynthesis

Sub-pathway: D-glycero-alpha-D-manno-heptose 7-phosphate and D-glycero-beta-D-manno-heptose 7-phosphate from sedoheptulose 7-phosphate
Step 1 of 1: Phosphoheptose isomerase, gene gmhA (Sbal_4101), UniProt A3DA03, EC 5.3.1.28
  2 D-sedoheptulose 7-phosphate = D-glycero-alpha-D-manno-heptose 7-phosphate + D-glycero-beta-D-manno-heptose 7-phosphate [RHEA:27489]
  Cofactors: Zn(2+)
  Location: Cytoplasm
  Evidence for the pathway: by sequence model
